3,4-dihydroxy-2-butanone 4-phosphate synthase (ribB, PA4054); also called DHBP synthase

Organism: Pseudomonas aeruginosa PAO1
Location: Cell membrane; Peripheral membrane protein (Potential)
General function: Involved in 3,4-dihydroxy-2-butanone-4-phosphate synthase activity
Specific function: Catalyzes the conversion of D-ribulose 5-phosphate to formate and 3,4-dihydroxy-2-butanone 4-phosphate

Metabolites:
1-Deoxy-L-glycero-tetrulose 4-phosphate; 3,4-Dihydroxy-2-butanone-4-P; D-Ribulose 5-phosphate; Formic acid; Hydrogen ion

Gene Ontology:
Function: 3,4-dihydroxy-2-butanone-4-phosphate synthase activity; carbon-carbon lyase activity; catalytic activity; lyase activity
Process: metabolic process; nitrogen compound metabolic process; riboflavin biosynthetic process; riboflavin metabolic process